The PE-PGRS Protein Family (TC 9.B.96)

Transporter Classification Database family. Class 9: Incompletely Characterized Transport Systems; subclass 9.B: Putative transport proteins. Superfamily: Actinobacterial Outer Membrane Porin (A-OMP) Superfamily. 5 transport systems.

9.B.96.1.1  A PE-PGRS family protein of 882aas and about 19 - 24 TMSs.
  Example: Bacteria Actinobacteria PE-PGRS protein of Mycobacterium tuberculosis (Q79FV6)
  PMIDs: 9634230, 12368430

9.B.96.1.2  PE-PGRS family protein of 571 aas
  Example: Bacteria Actinobacteria PE-PGRS protein of Mycobacteria liflandii

9.B.96.1.3  PE-PGRS family protein of 403 aa
  Example: Bacteria Actinobacteria PE family protein of Mycobacterium liflandii

9.B.96.1.4  PE-PGRS family protein of 540 aas
  Example: Bacteria Cyanobacteria PE family protein of Gloeobacter violaceus

9.B.96.1.5  Uncharacterized protein of 216 aas
  Example: Bacteria Proteobacteria UP of Stigmatella aurantiaca